Target: KDM4E
Organism: Homo sapiens
Identifier: B2RXH2
Protein name: Lysine-specific demethylase 4E

Regulation collected from pathway and interaction resources:
1. Small molecules without a cited paper, each acts on KDM4E: 30323, 4842, 667490 [CancerDrugsDB]

Intercellular roles and location: intracellular, receptor